naringenin
Oncorhynchus mykiss, Comparative Toxicogenomics Database, MeSH C005273

Naringenin binds to protein:
- ESR1 (PMID 11162928)
